SWI4 (SGD:S000000913)
GO-CAM causal activity model. Organism: Saccharomyces cerevisiae S288C.

Annotated activities:
- SWI4 has DNA-binding transcription activator activity, RNA polymerase II-specific [mutant phenotype: PMID 8423776]
- SWI4 acts in positive regulation of transcription by RNA polymerase II (part of G1/S transition of mitotic cell cycle) [mutant phenotype: PMID 3542227]
- SWI4 acts in positive regulation of transcription by RNA polymerase II (part of cellular response to heat) [mutant phenotype: PMID 20641022]
- SWI4 has sequence-specific DNA binding [high throughput direct assay: PMID 19111667]
Other statements:
- SWI4 (located in chromatin) [direct assay: PMID 12464632]
- SWI4 (part of SBF transcription complex) [mutant phenotype: PMID 8423776]